Reaction: Trans cis octadeca 2 6 dienoyl CoA (MNXM1094073) + FADH2 (MNXM1105762) = Petroselenic coenzyme A (MNXM1094074) + FAD (MNXM1364149)
Not balanced or not checked.
Compounds:
- Trans cis octadeca 2 6 dienoyl CoA (MNXM1094073; biggM:ptsla2coa)
- FADH2 (MNXM1105762; chebi:58307), C27H33N9O15P2, charge -2, SMILES CC1=CC2=C(C=C1C)N(C[C@H](O)[C@H](O)[C@H](O)COP(=O)([O-])OP(=O)([O-])OC[C@H]1O[C@@H](N3C=NC4=C3N=CN=C4N)[C@H](O)[C@@H]1O)C1=C(N2)C(=O)NC(=O)N1
- Petroselenic coenzyme A (MNXM1094074; biggM:ptslacoa)
- FAD (MNXM1364149; chebi:57692), C27H33N9O15P2, charge 0, SMILES CC1=CC2=C(C=C1C)N(C[C@H](O)[C@H](O)[C@H](O)COP(=O)(O)OP(=O)(O)OC[C@H]1O[C@@H](N3C=NC4=C3N=CN=C4N)[C@H](O)[C@@H]1O)C1=NC(=O)NC(=O)C1=N2

The same reaction in each source database:
- BiGG: Flavin adenine dinucleotide reduced + Trans cis octadeca 2 6 dienoyl CoA = Flavin adenine dinucleotide oxidized + Petroselenic coenzyme A

Names: Acyl CoA dehydrogenase petroselenyl CoA

Source identifiers: BiGG ACOAD29f
MetaNetX MNXR154249
